Reaction: 2,3-Dehydroacyl-CoA + 1-Acyl-sn-glycerol 3-phosphate <-> Coenzyme A + 1,2-Diacyl-sn-glycerol 3-phosphate (SABIO-RK)
KEGG Reaction: R02760